Ortholog: translation initiation factor 5B
KEGG ortholog K03243
Symbol: EIF5B

Functional classification
  KEGG Orthology (KO) > Brite Hierarchies > Protein families: genetic information processing > Translation factors
  Translation factors > Eukaryotic type > Initiation factors > eIF-5

Genes in model organisms
  Homo sapiens (human): EIF5B
  Mus musculus (house mouse): Eif5b
  Drosophila melanogaster (fruit fly): eIF5B
  Caenorhabditis elegans (nematode): iffb-1
  Saccharomyces cerevisiae (budding yeast): FUN12
  Arabidopsis thaliana (thale cress): AT1G21160, AT1G76720, AT1G76810, AT1G76820
  Rattus norvegicus (rat): Eif5b
  Danio rerio (zebrafish): eif5b
  Schizosaccharomyces pombe (fission yeast): tif52
  Oryza sativa japonica (Japanese rice): 4339796

Cross-references
  COG: COG0532
  GO: 0003743

References
  White JP et al. Poliovirus switches to an eIF2-independent mode of translation during infection. J Virol 85:8884-93 (2011) doi:10.1128/JVI.00792-11
